Ortholog: manganese oxidase
KEGG ortholog K22350
Symbol: mcoA
EC: 1.16.3.3

Functional classification
* KEGG Orthology (KO) > Not Included in Pathway or Brite > Unclassified: metabolism > Enzymes with EC numbers
* Enzymes > 1. Oxidoreductases > 1.16  Oxidizing metal ions > 1.16.3  With oxygen as acceptor > 1.16.3.3  manganese oxidase

Cross-references
* COG: COG2132

References
* Geszvain K et al. Elimination of manganese(II,III) oxidation in Pseudomonas putida GB-1 by a double knockout of two putative multicopper oxidase genes. Appl Environ Microbiol 79:357-66 (2013) PMID:23124227
